C16-Ceramide-1-P transport enabled by CPTP (Human)
Organism: Homo sapiens
Type: Gene Ontology causal activity model

Activities:
1. ceramide 1-phosphate transfer activity, enabled by CPTP [PMID 23863933]
   N-hexadecanoylsphingosine 1-phosphate(2-) (located in cytoplasmic side of trans-Golgi network membrane) => N-hexadecanoylsphingosine 1-phosphate(2-) (located in cytoplasmic side of plasma membrane) [PMID 23863933]
   occurs in: trans-Golgi network membrane [PMID 23863933]
   part of: ceramide 1-phosphate transport [PMID 23863933]

Gene products: CPTP